MRPS18B: pathway-derived functional interactions
Reactome functional interaction network. Organism: Homo sapiens.

- MRPS18B acts on [catalysis, same complex, shared input] GADD45GIP1, MRPL1, MRPL10, MRPL11, MRPL12, MRPL13, MRPL14, MRPL15, MRPL16, MRPL17, MRPL18, MRPL19, MRPL2, MRPL20, MRPL21, MRPL22, MRPL23, MRPL24, MRPL27, MRPL28, MRPL3, MRPL30, MRPL32, MRPL33, MRPL34, MRPL35, MRPL36, MRPL37, MRPL38, MRPL39, MRPL4, MRPL40, MRPL41, MRPL42, MRPL43, MRPL44, MRPL45, MRPL46, MRPL47, MRPL48, MRPL49, MRPL50, MRPL51, MRPL52, MRPL53, MRPL54, MRPL55, MRPL57, MRPL58, MRPL9, OXA1L.
- MRPS18B is functionally linked, without direction, to [same complex, shared input] GFM1, GFM2, MRRF, MTIF2, MTIF3, MTRF1L, TUFM.
- MRPS18B is functionally linked, without direction, to [same complex] AURKAIP1, CHCHD1, DAP3, ERAL1, KGD4, MRPS10, MRPS11, MRPS12, MRPS14, MRPS15, MRPS16, MRPS17, MRPS2, MRPS21, MRPS22, MRPS23, MRPS24, MRPS25, MRPS26, MRPS27, MRPS28, MRPS30, MRPS31, MRPS33, MRPS34, MRPS35, MRPS5, MRPS6, MRPS7, MRPS9, PTCD3.